LRRC41: pathway-derived functional interactions
Reactome functional interaction network. Organism: Homo sapiens.

LRRC41 is acted on by [catalysis] COPS2, COPS3, COPS4, COPS5, COPS6, COPS7A, COPS7B, COPS8, GPS1.
LRRC41 is functionally linked, without direction, to [same complex, shared input] CAND1, CCDC22, COMMD1, DCUN1D1, NEDD8, RHOBTB3, UBE2F.
LRRC41 is functionally linked, without direction, to [same complex] CUL5, ELOB, ELOC, RBX1, RNF7.